ammonia assimilation cycle I

Organisms with evidence: Lupinus angustifolius, Oryza sativa, Pisum sativum, Vitis vinifera, Zea mays, Arabidopsis thaliana
Source: PlantCyc 17.0

Reaction steps:
[L-glutamine biosynthesis I]
1. ammonium + L-glutamate + ATP => H+ + L-glutamine + ADP + phosphate (EC 6.3.1.2; GLUTAMINESYN-RXN)
   enzyme: glutamine synthetase [Arabidopsis thaliana], encoded by AT1G66200, AT5G37600, AT3G17820, AT5G16570; located in cytosol; evidence: PMID 14757761. Note: Plants have two types of glutamine synthetase isoenzymes: one located in the cytosol (GS1) and the other in the chloroplast (GS2). The Arabidopsis GS1 is encoded by a small subfamily of five genes, whereas GS2 is encoded by a single gene. GS1 is the major form of glutamine synthetase detected in the root. In leaves, both GS1 and GS2 are abundant. Four genes encoding the cytosolic glutamine synthetase, GLN1;1, GLN1;2, GLN1;3 and GLN1;4 are expressed in the root but in different cell types. GLN1;1 and GLN1;4 have high substrate affinities. GLN1;2 and GLN1;3 have low substrate affinities. GLN1;1 is up-regulated under nitrogen limitation and down-regulated by ammonium excess. GLN1;4 is also up-regulated under nitrogen starvation but in less abundance than GLN1;1. On the other hand, GLN1;2 is up-regulated by ammonium. GLN1;3 is inhibited by a high concentration of glutamate.
   enzyme: glutamine synthetase [Arabidopsis thaliana], encoded by AT5G35630; evidence: PMID 15273293. Note: The enzyme is dual targeted to mitochondria and chloroplasts. Glutamine synthase (GS) activity was detected in highly purified Arabidopsis leaf mitochondria and in purified chloroplasts. The GS activity in light-adapted leaf mitochondrial was 4-fold higher than the leaf GS activity and the mitochondrial GS activity was dark-stable. Furthermore, both mitochondrial and chloroplastic GS activities were shown induced in response to CO2 limitation, a photorespiratory stress. In contrast, GS activity was absent in root mitochondria. All these support a role of the mitochondrial GS in photorespiratory ammonia re-fixation.
   enzyme: cytosolic glutamine synthetase [Solanum lycopersicum], gene not recorded. Note: A novel cytosolic glutamine synthetase was found to be induced in mesophyll tissues of PSt infested or phosphinothricin treated tomato leaves. The possible role for glutamine synthetase in nitrogen mobilization during infection was explored in this study.
[L-glutamate biosynthesis IV]
2. L-glutamine + 2-oxoglutarate + NADH + H+ => 2 L-glutamate + NAD+ (EC 1.4.1.14; GLUTAMATE-SYNTHASE-NADH-RXN)
   enzyme: glutamate synthase (NADH-dependent) [Lupinus angustifolius], gene not recorded; inhibited by L-aspartate (competitive), oxaloacetate (competitive), NAD+ (competitive), L-glutamate (competitive), L-asparagine (competitive); evidence: PMID 21790, 12231780, 15501908, 8453303. Note: There are two isoforms of glutamate synthase in plants, the ferredoxin- and NADH-dependent glutamate synthases. The two isoforms are distributed in different tissues and at different developmental stages[PMID 12231780, 15501908]. The NADH-dependent isoform was characterized from lupin root nodules. Studies of the homologous enzyme in alfalfa indicate that the NADH-dependent isoform plays a central role in the assimilation of symbiotically fixed nitrogen into amino acids in root nodules.

Genes (5): AT1G66200, AT5G37600, AT5G35630, AT3G17820, AT5G16570

Identifier: PWY-6963
Pathway class: Ammonia Assimilation
Part of: superpathway of ammonia assimilation (plants)
Sub-pathways: L-glutamine biosynthesis I; L-glutamate biosynthesis IV
Expected taxonomic range: Bacillariophyta; Fungi; Viridiplantae
References: PMID 11912240

Summary:
The primary nitrogen assimilation routes in photosynthetic eukaryotes and prokaryotes are nitrogen fixation, nitrate assimilation, and ammonia assimilation. Ammonia is liberated by photorespiration, protein and amino acid metabolism, and the breakdown of nitrogen transport compounds. The rate of ammonia generation during photorespiration is about 10 times the rate of nitrate assimilation. The ammonia released from photorespiration is immediately re-assimilated via the ammonia assimilation cycle. The net result of this cycle is the conversion of one molecule of ammonia to one molecule of glutamate at the expense of one ATP molecule. The pathway includes two steps catalyzed by glutamine synthetase (GS) and glutamate synthase (also known as glutamine oxoglutarate aminotansferase or GOGAT), and thus is often referred to as the GS/GOGAT pathway. Two types of GOGAT are known in photosynthetic organisms - NADH-dependent, and ferredoxin-dependent. NADH-GOGAT is found in the nucleus of vascular plants, fungi, and diatoms. The ferredoxin-dependent enzyme is only found in Cyanobacteria and photosynthetic eukaryotes (see ammonia assimilation cycle II). An NADPH-dependent version of GOGAT is found in non-photosynthetic bacteria and archaea (see ammonia assimilation cycle III).
